Frmd8 (MGI:MGI:1914707)
GO-CAM causal activity model. Organism: Mus musculus.

Annotated activities:
- Frmd8 acts causally upstream of or within protein localization to plasma membrane (input Rhbdf2) [PMID 29897333]
- Frmd8 acts causally upstream of or within tumor necrosis factor production [PMID 29897333]
- Frmd8 acts causally upstream of or within protein localization to plasma membrane (input Adam17) [PMID 29897333]
- Frmd8 has protein binding; input Rhbdf2 [PMID 29897333]
- Frmd8 has protein binding [PMID 29897333]
Other statements:
- Frmd8 (located in cytoplasm) [PMID 29897333]
- Frmd8 (located in nucleus) [PMID 29897333]